SynGO synapse annotation of Napg
Organism: Rattus norvegicus
Type: Gene Ontology causal activity model
Rationale: Subcellular fractionation and Western Blot with an isoform-specific antibody against gamma-SNAP (SNAP= soluble N-ethylmaleimide fusion protein attachment protein) indicates that gamma-SNAP is present in membrane and soluble fractions of synaptosomes (Fig.3). Isoform-specific anti-SNAP antibodies were raised to the sequence: (C)EGTAAPAAEEEEDEYAGGL (anti-γ-SNAP, residues 309-327 of γ-SNAP). Immunoblotting analysis demonstrates the specificity of the antibody (Fig.1). Experimental description: Subcellular fractions of rat brain homogenate were prepared according to procedures originally described by... Uniprot accession A0A0G2K350 was retrieved via multi-step blast strategy against the peptide epitope used in the publication to raise the antibody.

Annotated activities:
1. activity of Napg [cell fractionation, immunodetection assay, qualitative western immunoblotting: PMID 11718992]
   occurs in: synapse (part of brain) [PMID 11718992]

Gene products: Napg